# Module M60: sodium ion transport

Organism: Bacillus subtilis subsp. subtilis str. 168
Source: Abasy Atlas
Method: natural decomposition of the regulatory network into locally independent modules

Genes:
- nhaC: Na(+)/H(+) antiporter NhaC
- nhaX: stress response protein NhaX

Enriched processes: sodium ion transport (GO:0006814, q = 4.6e-02); response to stress (GO:0006950, q = 4.6e-02)
